CDK5RAP1
Organism: Homo sapiens
Identifier: Q96SZ6
Protein name: Mitochondrial tRNA methylthiotransferase CDK5RAP1

Regulation collected from pathway and interaction resources:
CDK5 (Cyclin-dependent kinase 5) acts on CDK5RAP1 [HPRD, PhosphoPoint; PMID 11882646]
AR (Androgen receptor) regulates transcription of CDK5RAP1 [HTRIdb; PMID 20610535]
Binding partners, no direction known: EXOSC3 [HPRD, SPIKE; PMID 15231747, 16189514]

Intercellular roles and location: intracellular